Pathway figure: Signaling pathways of anti-permeability factors
Paper: Vascular Permeability and Drug Delivery in Cancers. Sandy Azzi, et al. Front Oncol. 2013;3:211. PMC3744053, Figure 5
Text mining of the figure suggests these Homo sapiens genes: VEGFA, CDH5, SRC

Caption: Signaling pathways of anti-permeability factors. The most relevant anti-permeability factors are angiopoietin-1 (Ang1), sphingosine-1-phosphate (S1P), and fibroblast growth factor (FGF). Ang1 activation of its cognate receptor, Tie2, elicits a signaling pathway and promotes Src sequestration; thus hindering VEGF-A signaling and VE-cadherin internalization. S1P signaling maintains vascular integrity by modulating VE-cadherin internalization, cytoskeletal rearrangement, barrier enhancement and integrity, through its cognate receptor S1P1R. FGF maintains the integrity of the VE-cadherin/p120-catenin complex, thus stabilizing VE-cadherin at the membrane.
